Organism: Bacillus cereus (strain AH187)

Sub-pathway: L-seryl-tRNA(Sec) from L-serine and tRNA(Sec)
Step 1 of 1: Serine--tRNA ligase, gene serS (BCAH187_A0018), UniProt B7HPS8, EC 6.1.1.11
  tRNA(Ser) + L-serine + ATP = L-seryl-tRNA(Ser) + AMP + diphosphate + H(+) [RHEA:12292]
  tRNA(Sec) + L-serine + ATP = L-seryl-tRNA(Sec) + AMP + diphosphate + H(+) [RHEA:42580]
  Location: Cytoplasm
  Function: Catalyzes the attachment of serine to tRNA(Ser). Is also able to aminoacylate tRNA(Sec) with serine, to form the misacylated tRNA L-seryl-tRNA(Sec), which will be further converted into selenocysteinyl-tRNA(Sec).
  Evidence for the pathway: by sequence model

Pathway: selenocysteinyl-tRNA(Sec) biosynthesis (aminoacyl-trna biosynthesis) in Bacillus cereus (strain AH187).
